Oligosaccharyltransferase complex
Organism: Schizosaccharomyces pombe 972h-
Complex Portal accession: CPX-10061

Transfers the dolicholphosphate-linked core oligosaccharide to selected Asn-X-Ser/Thr sequences of the nascent polypeptide chain, a key step in N-glycosylation of secretory and membrane-bound proteins in the lumen of the endoplasmic reticulum.

Gene Ontology: protein N-linked glycosylation (GO:0006487); endoplasmic reticulum membrane (GO:0005789); oligosaccharyl transferase activity (GO:0004576); oligosaccharyltransferase complex (GO:0008250)

Components:
- ost5 (Dolichyl-diphosphooligosaccharide--protein glycosyltransferase subunit ost5, UniProt G2TRU0)
- ost2 (Probable dolichyl-diphosphooligosaccharide--protein glycosyltransferase subunit ost2, UniProt O14238)
- wbp1 (Dolichyl-diphosphooligosaccharide--protein glycosyltransferase subunit wbp1, UniProt O59866)
- SPCC553.06 (Uncharacterized protein C553.06, UniProt O74943)
- stt3 (Dolichyl-diphosphooligosaccharide--protein glycosyltransferase subunit stt3, UniProt O94335)
- ost1 (Dolichyl-diphosphooligosaccharide--protein glycosyltransferase subunit 1, UniProt Q10176)
- ost3 (Dolichyl-diphosphooligosaccharide--protein glycosyltransferase subunit 3, UniProt Q8TFH3)
- ost4 (Probable dolichyl-diphosphooligosaccharide--protein glycosyltransferase 4 kDa subunit, UniProt Q96VG2)

EC: 2.4.99.18
Rhea reactions: RHEA:22980
Evidence: biological system reconstruction evidence based on inference from background scientific knowledge used in manual assertion (ECO:0005547)
References: PMID 10234787